Disorders of antidiuretic hormone (ADH) secretion
KEGG disease H01683
Category: Endocrine and metabolic disease

Water imbalance is common among the critically ill. The excessive increases or decreases in body water can be lethal. There are numerous pathologic and iatrogenic causes for water imbalance, the most troublesome being disorders of antidiuretic hormone (ADH) secretion. ADH is also known as arginine vasopressin (AVP). The prime determinant of free water excretion is the regulation of urinary flow by circulating levels of arginine vasopressin (AVP) in plasma. Disorders of water metabolism can be divided into hyperosmolar disorders, in which there is a deficiency of body water relative to body solute, and hypo-osmolar disorders, in which there is an excess of body water relative to body solute. The classical hyperosmolar disorder is diabetes insipidus (DI), and the classical hypo-osmolar disorder is the syndrome of inappropriate antidiuretic hormone secretion (SIADH). DI can result from either inadequate AVP secretion (central or neurogenic DI) or inadequate renal response to AVP (nephrogenic DI). On the other hand, the dilutional hyponatraemia of SIADH develops due to persistent detectable or elevated plasma AVP concentrations.

Genes
* AVPR2 (arginine vasopressin receptor 2)

Pathways
* Vasopressin-regulated water reabsorption (hsa04962)
* Phospholipase D signaling pathway (hsa04072)
* Neuroactive ligand-receptor interaction (hsa04080)

Subgroups
* Neurohypophyseal diabetes insipidus (NPDI)
* Syndrome of inappropriate secretion of antidiuretic hormone (SIADH)

Classification
* Human diseases in ICD-11 classification > 05 Endocrine, nutritional or metabolic diseases > Endocrine diseases > Disorders of the pituitary hormone system > 5A60  Hyperfunction of pituitary gland
* Human diseases in ICD-11 classification > 05 Endocrine, nutritional or metabolic diseases > Endocrine diseases > Disorders of the pituitary hormone system > 5A61  Hypofunction or certain other specified disorders of pituitary gland

Cross-references
* ICD-11: 5A60 5A61
* MeSH: D003919 D007177
* OMIM: 125700 300539

References
* Verbalis JG. Disorders of body water homeostasis. Best Pract Res Clin Endocrinol Metab 17:471-503 (2003) doi:10.1016/S1521-690X(03)00049-6
* Batcheller J. Disorders of antidiuretic hormone secretion. AACN Clin Issues Crit Care Nurs 3:370-8 (1992) PMID:1576035
